GPCRs, small ligand
Mus musculus pathway, WikiPathways WP353
This pathway was inferred from Homo sapiens pathway WP247(r21199)] with a 94% conversion rate.
Classified as: G protein mediated signaling pathway

G protein–coupled receptors (GPCRs) which are also known as seven-(pass)-transmembrane domain receptors, 7TM receptors, heptahelical receptors, serpentine receptor, and G protein–linked receptors (GPLR), constitute a large protein family of receptors that detect molecules outside the cell and activate internal signal transduction pathways and, ultimately, cellular responses. Coupling with G proteins, they are called seven-transmembrane receptors because they pass through the cell membrane seven times. Source: Wikipedia

These small ligand receptors are part of the Rhodopsin-like family of GPCRs. Source: Wikipedia

Steps of the pathway (the order is not curated; it follows the arrows of the diagram):
1. Melatonin -> (Mtnr1a, Mtnr1b)
2. Cnr1 -> Gi Pathway
3. Mtnr1a -> Gi Pathway
4. Ptafr -> Gq/G11 Pathway
5. Ptgdr -> Gq/G11 Pathway
6. Mtnr1b -> Gi Pathway
7. Ptger2 -> Gq/G11 Pathway
8. Ptger3 -> Gi Pathway
9. Ptger4 -> Gq/G11 Pathway
10. Ptgfr -> Gq/G11 Pathway
11. Tbxa2r -> Gq/G11 Pathway

Also drawn, without a connecting line: (S1pr2, S1pr3, S1pr1, Lpar1, S1pr4)

Gene products (18): Mtnr1a, Cnr2, Ptger1, Ptger2, S1pr2, Ptger4, S1pr3, S1pr1, Cnr1, Tbxa2r, Ptafr, Lpar1, Ptgir, Ptgdr, Ptger3, S1pr4, Mtnr1b, Ptgfr

Small molecules: Melatonin

Diagram labels: Cannabinoid; Platelet Activating; Prostanoids; Lysophosphatidic Acid